Regulated entity: ATP11C-CDC50A P4-ATPase complex
Type: complex
Organism: Homo sapiens
Identifier: SIGNOR-C682
Members: ATP11C, TMEM30A

Curated causal relations that act on it:
1. ATP11C (Phospholipid-transporting ATPase IG) is a component of ATP11C-CDC50A P4-ATPase complex (complex).
  Evidence (PMID 30509129; Homo sapiens): P4-ATPases, a subfamily of the P-type ATPase super-family, are conserved in all eukaryotes (Table 1) (33, 34). P4-ATPases form heteromeric complexes with members of the CDC50 protein family. CDC50 proteins are reminiscent of the β-subunit of oligomeric P2C-ATPases such as Na+/K+ and H+/K+ pumps, another subfamily of the P-type ATPase superfamily (Fig. 1) (18, 35–38). Most human P4-ATPases form heterodimers with CDC50 proteins, which contain 2 transmembrane (TM) segments and a glycosylated exoplasmic domain (Fig. 1) (25, 29, 37, 39–41). Mammalian CDC50A and CDC50B seem to be expressed in many tissues, whereas CDC50C is specifically expressed in spermatocytes and spermatids
2. TMEM30A (Cell cycle control protein 50A) is a component of ATP11C-CDC50A P4-ATPase complex (complex).
  Evidence (PMID 30509129; Homo sapiens): P4-ATPases, a subfamily of the P-type ATPase super-family, are conserved in all eukaryotes (Table 1) (33, 34). P4-ATPases form heteromeric complexes with members of the CDC50 protein family. CDC50 proteins are reminiscent of the β-subunit of oligomeric P2C-ATPases such as Na+/K+ and H+/K+ pumps, another subfamily of the P-type ATPase superfamily (Fig. 1) (18, 35–38). Most human P4-ATPases form heterodimers with CDC50 proteins, which contain 2 transmembrane (TM) segments and a glycosylated exoplasmic domain (Fig. 1) (25, 29, 37, 39–41). Mammalian CDC50A and CDC50B seem to be expressed in many tissues, whereas CDC50C is specifically expressed in spermatocytes and spermatids